Left side:
- hexanoyl-CoA [hexanoyl-CoA(4−)]: CHEBI:62620; formula C27H42N7O17P3S, charge -4; SMILES CCCCCC(=O)SCCNC(=O)CCNC(=O)[C@H](O)C(C)(C)COP(=O)([O-])OP(=O)([O-])OC[C@H]1O[C@@H](n2cnc3c(N)ncnc32)[C@H](O)[C@@H]1OP(=O)([O-])[O-]
- (R)-carnitine: CHEBI:16347; formula C7H15NO3, charge 0; SMILES C[N+](C)(C)C[C@H](O)CC(=O)[O-]
Right side:
- O-hexanoyl-(R)-carnitine [O-hexanoyl-L-carnitine]: CHEBI:84834; formula C13H25NO4, charge 0; SMILES CCCCCC(=O)O[C@H](CC(=O)[O-])C[N+](C)(C)C
- CoA [coenzyme A(4−)]: CHEBI:57287; formula C21H32N7O16P3S, charge -4; SMILES CC(C)(COP(=O)([O-])OP(=O)([O-])OC[C@H]1O[C@@H](n2cnc3c(N)ncnc32)[C@H](O)[C@@H]1OP(=O)([O-])[O-])[C@@H](O)C(=O)NCCC(=O)NCCS
Reaction SMILES (left to right): CCCCCC(=O)SCCNC(=O)CCNC(=O)[C@H](O)C(C)(C)COP(=O)([O-])OP(=O)([O-])OC[C@H]1O[C@@H](N2C=NC3=C2N=CN=C3N)[C@H](O)[C@@H]1OP(=O)([O-])[O-].C[N+](C)(C)C[C@H](O)CC(=O)[O-]>>CCCCCC(=O)O[C@H](CC(=O)[O-])C[N+](C)(C)C.CC(C)(COP(=O)([O-])OP(=O)([O-])OC[C@H]1O[C@@H](N2C=NC3=C2N=CN=C3N)[C@H](O)[C@@H]1OP(=O)([O-])[O-])[C@@H](O)C(=O)NCCC(=O)NCCS
Status: approved, chemically balanced.

Enzymes curated in Swiss-Prot (4 proteins, 4 organisms):
- Homo sapiens (Human): CRAT, Carnitine O-acetyltransferase (P43155; physiological direction left-to-right; experimental; PMID:23485643)
- Columba livia (Rock dove): CRAT, Carnitine O-acetyltransferase (P52826; physiological direction left-to-right; by similarity)
- Mus musculus (Mouse): Crat, Carnitine O-acetyltransferase (P47934; physiological direction left-to-right; by similarity)
- Rattus norvegicus (Rat): Crat, Carnitine O-acetyltransferase (Q704S8; physiological direction left-to-right; by similarity)

Literature: PMID:23485643

These participants make up RHEA:44972: hexanoyl-CoA + (R)-carnitine = O-hexanoyl-(R)-carnitine + CoA
Specific form of: a fatty acyl-CoA + (R)-carnitine = a fatty acyl-L-carnitine + CoA (RHEA:78751)
